Organism: Homo sapiens
Source: DisGeNet, disease

Members (4):
- GRM2, GRM3, PER2, WLS

Category: Addicted to cocaine